Formation of incision complex in GG-NER
Signed pathway graph from Reactome. Organism: Homo sapiens.
Genes (6): DDB1, DDB2, ERCC1, ERCC5, XPA, XPC

pre-incision complex in GG-NER is a complex of RPA heterotrimer, TFIIH, DDB2, ERCC5, DDB1, XPC:HR23B:damaged DNA complex, XPA
pre-incision complex in GG-NER activates or gives rise to (+) pre-incision complex with open DNA bubble
incision complex for GG-NER is a complex of pre-incision complex with open DNA bubble, ERCC1:XPF complex